Reaction: CO2 (MNXM13) + (4E)-2-oxo-hex-4-enoate (MNXM729048) = H(+) (MNXM1) + (E)-5-methyl-2-oxo-3-hex-3-enedioate (MNXM736138)
Mass and charge balanced.
Compounds:
- CO2 (MNXM13; chebi:16526), CO2, charge 0, SMILES O=C=O
- (4E)-2-oxo-hex-4-enoate (MNXM729048; metacycM:CPD-9165), C6H7O3, charge -1, SMILES CC/C=C/C(=O)C(=O)[O-]
- H(+) (MNXM1; mnx:PROTON), H, charge 1, SMILES [H+]
- (E)-5-methyl-2-oxo-3-hex-3-enedioate (MNXM736138; metacycM:CPD-9164), C7H6O5, charge -2, SMILES CC(/C=C/C(=O)C(=O)[O-])C(=O)[O-]

The same reaction in each source database:
- MetaCyc: H+ + (E)-5-methyl-2-oxo-3-hex-3-enedioate => (4E)-2-oxo-hex-4-enoate + CO2
- ModelSEED: H+ + 2-Oxo-5-methyl-cis-muconate = CO2 + 2-oxo-4-hexenoate

Names: RXN-8841.c; 2-oxo-3-hexenedioate decarboxylase
EC numbers: 4.1.1.77 (2-oxo-3-hexenedioate decarboxylase)
Source identifiers: MetaCyc RXN-8841, ModelSEED rxn25188
MetaNetX MNXR140863
